Organism: Homo sapiens
Source: PhosphoSitePlus regulatory sites

Modified sites with a known effect (2):
- S333 phosphorylation: PQPRTAAsSLALVSL | function: receptor desensitization, altered; receptor internalization, altered | PMID 11114308
- S334 phosphorylation: QPRTAASsLALVSLP | function: receptor desensitization, altered; receptor internalization, altered | PMID 11114308

Protein: P2RY4 (pyrimidinergic receptor P2Y4)
Protein type: GPCR, family 1; Membrane protein, integral; Membrane protein, multi-pass; Receptor, GPCR
UniProt: P51582
